One subsystem of Recon3D, a genome-scale metabolic model of Homo sapiens, version 3.01: 15 reactions and 9 genes.

- Adenosine + GTP -> H+ + AMP + GDP in the cytosol. Adenosine Kinase, no gene assigned. PMID 16816105, 17403938.
- Adenosine + Deoxyguanosine-5'-Triphosphate -> H+ + AMP + Deoxyguanosine-5'-Diphosphate in the cytosol. Adenosine Kinase, no gene assigned. PMID 16816105, 17403938.
- ATP + Inosine -> H+ + ADP + Inosine-5'-Monophosphate in the cytosol. Insosine Kinase (EC 2.7.1.73), no gene assigned.
- H2O + Inosine-5'-Monophosphate <-> 5-Formamido-1-(5-Phospho-D-Ribosyl)Imidazole-4-Carboxamide in the cytosol. IMP Cyclohydrolase (EC 3.5.4.10), encoded by ATIC. PMID 11948179, 14966129, 9378707.
- 10-Formyltetrahydrofolate + 5-Amino-1-(5-Phospho-D-Ribosyl)Imidazole-4-Carboxamide <-> 5,6,7,8-Tetrahydrofolate + 5-Formamido-1-(5-Phospho-D-Ribosyl)Imidazole-4-Carboxamide in the cytosol. Phosphoribosylaminoimidazolecarboxamide Formyltransferase (EC 2.1.2.3), encoded by ATIC. PMID 11948179, 14966129, 9378707.
- 10-Formyltetrahydrofolate + N1-(5-Phospho-D-Ribosyl)Glycinamide <-> H+ + 5,6,7,8-Tetrahydrofolate + N2-Formyl-N1-(5-Phospho-D-Ribosyl)Glycinamide in the cytosol. Phosphoribosylglycinamide Formyltransferase (EC 2.1.2.2), encoded by GART or GART. PMID 12450384, 2183217, 9328467, 9473452.
- H2O + ATP + L-Glutamine + N2-Formyl-N1-(5-Phospho-D-Ribosyl)Glycinamide -> H+ + ADP + Orthophosphate + L-Glutamate + 2-(Formamido)-N1-(5-Phospho-D-Ribosyl)Acetamidine in the cytosol. Phosphoribosylformylglycinamidine Synthase (EC 6.3.5.3), encoded by PFAS.
- ATP + 2-(Formamido)-N1-(5-Phospho-D-Ribosyl)Acetamidine <-> 2 H+ + ADP + Orthophosphate + 5-Amino-1-(5-Phospho-D-Ribosyl)Imidazole in the cytosol. 2- (Formamido)-N1- (5-Phosphoribosyl)Acetamidine Cyclo-Ligase (ADP-Forming) (EC 6.3.3.1), encoded by GART. PMID 4084560.
- CO2 + 5-Amino-1-(5-Phospho-D-Ribosyl)Imidazole <-> H+ + 5-Amino-1-(5-Phospho-D-Ribosyl)Imidazole-4-Carboxylate in the cytosol. Phosphoribosylaminoimidazole Carboxylase (EC 4.1.1.21), encoded by PAICS.
- ATP + L-Aspartate + 5-Amino-1-(5-Phospho-D-Ribosyl)Imidazole-4-Carboxylate <-> H+ + ADP + Orthophosphate + (S)-2-[5-Amino-1-(5-Phospho-D-Ribosyl)Imidazole-4-Carboxamido]Succinate in the cytosol. Phosphoribosylaminoimidazolesuccinocarboxamide Synthase (EC 1.3.99.3), encoded by PAICS.
- (S)-2-[5-Amino-1-(5-Phospho-D-Ribosyl)Imidazole-4-Carboxamido]Succinate -> Fumarate + 5-Amino-1-(5-Phospho-D-Ribosyl)Imidazole-4-Carboxamide in the cytosol. Adenylosuccinate Lyase (EC 4.3.2.2), encoded by ADSL or ADSL. PMID 1302001, 2004782.
- H2O + L-Glutamine + 5-Phospho-Alpha-D-Ribose 1-Diphosphate -> L-Glutamate + Diphosphate + 5-Phospho-Beta-D-Ribosylamine in the cytosol. Glutamine Phosphoribosyldiphosphate Amidotransferase (EC 2.4.2.14), encoded by PPAT. PMID 8106516, 8380692, 9108165.
- ATP + Glycine + 5-Phospho-Beta-D-Ribosylamine <-> H+ + ADP + Orthophosphate + N1-(5-Phospho-D-Ribosyl)Glycinamide in the cytosol. Phosphoribosylglycinamide Synthase (EC 6.3.4.13), encoded by GART or GART.
- Xanthine + 5-Phospho-Alpha-D-Ribose 1-Diphosphate -> Diphosphate + Xanthylic Acid in the cytosol. Xanthine Phosphoribosyltransferase (EC 2.4.2.22), no gene assigned.
- GTP + Uridine -> H+ + GDP + Uridine-5'-Monophosphate in the cytosol. Uridine Kinase (EC 2.7.1.48), encoded by UCK1 or UCK2 or UCKL1.

Subsystem: Purine synthesis